MNXR185370: reaction in the MetaNetX namespace

Reaction: Fucoidans + H2O = 6-deoxy-hexose + a-fucose-sulfate
Not balanced or not checked.
Compounds:
- Fucoidans (MNXM731839; seedM:cpd27093)
- H2O (WATER; mnx:WATER), H2O, charge 0, SMILES [H]O[H]
- 6-deoxy-hexose (MNXM733618; chebi:231571), C6H12O5, charge 0, SMILES CC1OC(O)C(O)C(O)C1O
- a-fucose-sulfate (MNXM97691; seedM:cpd28365)
EC numbers: 3.2.1.44 (Transferred entry: 3.2.1.211 and 3.2.1.212)

The same reaction in each source database:
- ModelSEED rxn43790: H2O + Fucoidans = Fucoses + a-fucose-sulfate
